Arhgap32 (MGI:MGI:2450166)
Organism: Mus musculus
Type: Gene Ontology causal activity model

Annotated activities:
- Arhgap32 has GTPase activator activity [sequence orthology: PMID 12454018]
- Arhgap32 acts causally upstream of or within Rho protein signal transduction [sequence orthology: PMID 12454018]
Other statements:
- Arhgap32 (located in actin cytoskeleton) [direct assay: PMID 12454018]
- Arhgap32 (located in cell cortex) [direct assay: PMID 12454018]